Bcl-3: A Double-Edged Sword in Immune Cells and Inflammation
Bcl-3: A Double-Edged Sword in Immune Cells and Inflammation. Hui Liu, et al. Front Immunol. 2022;13:847699. PMC8959985, F1

Bcl-3 regulates atypical NF-κB signaling pathways. Bcl-3 acts as a regulator of the atypical NF-κB pathway by binding to processed p50 and p52 homodimers to repress or activate a subset of NF-κB regulated genes. In terms of transcriptional inhibition, Bcl-3 delays the turnover of DNA binding inhibitory p50 homodimer by inhibiting the ubiquitination of p50 homodimer and subsequent proteasome hydrolysis, so as to produce a stable DNA binding complex and inhibit transcription. In addition, the recruitment of co-repressors such as CtBP and HDAC3 may be another mechanism by which Bcl-3 inhibits transcription of NF-κB target genes. In terms of transcriptional activation, Bcl-3 removes repressive p50 homodimers from NF-κB sites, allowing NF-κB heterodimers associated with classical signaling (p65/p50) to activate transcription at these sites. Bcl-3 can also directly transactivate NF-κB-dependent transcription with N-terminal and C-terminal domains by binding to p50 and p52 homodimers. Although Bcl-3 can directly interact with p52 homodimers, the mechanism of Bcl-3 regulating p52 homodimer activation still remains unclear and we speculate that it follows a similar mechanism to that of the p50 homodimers.
